Pathway figure: a, b Bioactive eicosanoids derived from the arachidonic acid cascade
Paper: Cytochrome P450-derived eicosanoids: the neglected pathway in cancer. Dipak Panigrahy, et al. Cancer Metastasis Rev. 2010 Dec;29(4):723-735. PMC2962793, F1
Automatic matches of the figure's words to Homo sapiens gene names (unchecked): LOX, MT-CO1, MT-CO2

Caption: a, b Bioactive eicosanoids derived from the arachidonic acid cascade. Arachidonic acid is metabolized by three pathways—the cyclooxygenase (COX), lipoxygenase (LOX), and cytochrome P450 (CYP) pathways. Schematic overview of major mediators and their metabolites (blue); enzymes (black, boxed) and biological role (green). Inhibitors (red ovals) and agonists (green ovals). HETEs Hydroxyeicosatetraenoic acids, EETs epoxyeicosatrienoic acids, CYP cytochrome P450 enzymes. MS-PPOH is a selective inhibitor of a subset of epoxygenases. HET0016 is a selective inhibitor of the ω-hydroxlase CYP4A. The sEH inhibitor (soluble epoxide hydrolase inhibitor) increases EET levels by acting as an agonist of the EET pathway. 14,15-EEZE is a putative EET receptor antagonist. PGE2 prostaglandin E2, PGI2 prostacyclin, LTA4 leukotriene A4, DHET dihydroxyeicosatrienoic acid, 20-OH PGE2 20-hydroxy-prostaglandin E2
